Drug: Enazadrem phosphate (USAN)
KEGG drug D03990

## Properties
* Formula: C18H25N3O. H3PO4
* Exact mass: 397.1767
* Mol weight: 397.41

## Efficacy
* Antipsoriatic, Arachidonate 5-lipoxygenase inhibitor

## Targets
* ALOX5

## Pathways of the targets
* Arachidonic acid metabolism (hsa00590)

## Classification
* Target-based classification of drugs > Enzymes > Oxidoreductases (EC1) > Dioxygenases > ALOX5

## Cross-references
* CAS: 132956-22-0
* PubChem: 47205972
* LigandBox: D03990
